Organism: Saccharomyces cerevisiae S288C
EC: 2.7.7.41
General function: CDP-diacylglycerol biosynthetic process
Specific function: Catalyzes the formation of CDP-diacylglycerol (CDP-DAG) from phosphatidic acid (PA) in the mitochondrial inner membrane. Required for the biosynthesis of the dimeric phospholipid cardiolipin, which stabilizes supercomplexes of the mitochondrial respiratory chain in the mitochondrial inner membrane.

Reactions
PA(16:0/16:0) + hydron + Cytidine triphosphate => Pyrophosphate + CDP-DG(16:0/16:0)
DG(16:0/16:0/0:0) + hydron + Cytidine triphosphate => CDP-DG(16:0/16:0) + Pyrophosphate
PA(16:0/16:0) + hydron + Cytidine triphosphate => Pyrophosphate + CDP-DG(14:0/14:0)
PA(14:0/14:0) + hydron + Cytidine triphosphate => Pyrophosphate + CDP-DG(14:0/14:0)

Pathways
Cardiolipin Biosynthesis (PW002431); Cardiolipin Biosynthesis CL(10:0/10:0/10:0/28:0) (PW003484); Cardiolipin Biosynthesis CL(10:0/10:0/10:0/30:0) (PW003501); Cardiolipin Biosynthesis CL(10:0/10:0/12:0/26:0) (PW003502); Cardiolipin Biosynthesis CL(10:0/10:0/12:0/28:0) (PW003503)

Metabolites
Pyrophosphate; Cytidine triphosphate; hydron; DG(16:0/16:0/0:0); PA(16:0/16:0); CDP-DG(10:0/10:0); CDP-DG(10:0/12:0); CDP-DG(10:0/14:0); CDP-DG(10:0/14:1(11Z)); CDP-DG(10:0/14:1(9Z)); CDP-DG(10:0/15:0); CDP-DG(10:0/15:1(11Z)); CDP-DG(10:0/15:1(9Z)); CDP-DG(10:0/16:0); CDP-DG(10:0/16:1(11Z)); CDP-DG(10:0/16:1(9Z)); CDP-DG(10:0/18:0); CDP-DG(10:0/18:1(11Z)); CDP-DG(10:0/18:1(9Z)); CDP-DG(10:0/20:0); CDP-DG(10:0/20:1(11Z)); CDP-DG(10:0/20:1(13Z)); CDP-DG(10:0/22:0); CDP-DG(10:0/22:1(9Z)); CDP-DG(10:0/23:1(11Z)); CDP-DG(10:0/23:1(9Z)); CDP-DG(10:0/24:0); CDP-DG(10:0/24:1(11Z)); CDP-DG(10:0/24:1(9Z)); CDP-DG(10:0/25:0); CDP-DG(10:0/25:1(11Z)); CDP-DG(10:0/25:1(9Z)); CDP-DG(10:0/26:0); CDP-DG(10:0/26:1(11Z)); CDP-DG(10:0/26:1(9Z)); CDP-DG(12:0/12:0); CDP-DG(12:0/14:0); CDP-DG(12:0/14:1(11Z)); CDP-DG(12:0/14:1(9Z)); CDP-DG(12:0/15:0); CDP-DG(12:0/15:1(11Z)); CDP-DG(12:0/15:1(9Z)); CDP-DG(12:0/16:0); CDP-DG(12:0/16:1(11Z)); CDP-DG(12:0/16:1(9Z)); CDP-DG(12:0/18:0); CDP-DG(12:0/18:1(11Z)); CDP-DG(12:0/18:1(9Z)); CDP-DG(12:0/20:0); CDP-DG(12:0/20:1(11Z)); CDP-DG(12:0/20:1(13Z)); CDP-DG(12:0/22:0); CDP-DG(12:0/22:1(9Z)); CDP-DG(12:0/23:1(11Z)); CDP-DG(12:0/23:1(9Z)); CDP-DG(12:0/24:0); CDP-DG(12:0/24:1(11Z)); CDP-DG(12:0/24:1(9Z)); CDP-DG(14:0/14:0); CDP-DG(14:0/14:1(11Z)); CDP-DG(14:0/14:1(9Z)); CDP-DG(14:0/15:0); CDP-DG(14:0/15:1(11Z)); CDP-DG(14:0/15:1(9Z)); CDP-DG(14:0/16:0); CDP-DG(14:0/16:1(11Z)); CDP-DG(14:0/16:1(9Z)); CDP-DG(14:0/18:0); CDP-DG(14:0/18:1(11Z)); CDP-DG(14:0/18:1(9Z)); CDP-DG(14:0/20:0); CDP-DG(14:0/20:1(11Z)); CDP-DG(14:0/20:1(13Z)); CDP-DG(14:0/22:0); CDP-DG(14:0/22:1(9Z)); CDP-DG(14:1(11Z)/14:1(11Z)); CDP-DG(14:1(11Z)/14:1(9Z)); CDP-DG(14:1(11Z)/15:0); CDP-DG(14:1(11Z)/15:1(11Z)); CDP-DG(14:1(11Z)/15:1(9Z)); CDP-DG(14:1(11Z)/16:0); CDP-DG(14:1(11Z)/16:1(11Z)); CDP-DG(14:1(11Z)/16:1(9Z)); CDP-DG(14:1(11Z)/18:0); CDP-DG(14:1(11Z)/18:1(11Z)); CDP-DG(14:1(11Z)/18:1(9Z)); CDP-DG(14:1(11Z)/20:0); CDP-DG(14:1(11Z)/20:1(11Z)); CDP-DG(14:1(11Z)/20:1(13Z)); CDP-DG(14:1(11Z)/22:0); CDP-DG(14:1(11Z)/22:1(9Z)); CDP-DG(14:1(9Z)/14:1(11Z)); CDP-DG(14:1(9Z)/14:1(9Z)); CDP-DG(14:1(9Z)/15:0); CDP-DG(14:1(9Z)/15:1(11Z)); CDP-DG(14:1(9Z)/15:1(9Z)); CDP-DG(14:1(9Z)/16:0); CDP-DG(14:1(9Z)/16:1(11Z)); CDP-DG(14:1(9Z)/16:1(9Z)); CDP-DG(14:1(9Z)/18:0); CDP-DG(14:1(9Z)/18:1(11Z)); CDP-DG(14:1(9Z)/18:1(9Z)); CDP-DG(14:1(9Z)/20:0); CDP-DG(14:1(9Z)/20:1(11Z)); CDP-DG(14:1(9Z)/20:1(13Z)); CDP-DG(14:1(9Z)/22:0); CDP-DG(14:1(9Z)/22:1(9Z)); CDP-DG(15:0/15:0); CDP-DG(15:0/15:1(11Z)); CDP-DG(15:0/15:1(9Z)); CDP-DG(15:0/16:0); CDP-DG(15:0/16:1(11Z)); CDP-DG(15:0/16:1(9Z)); CDP-DG(15:0/18:0); CDP-DG(15:0/18:1(11Z)); CDP-DG(15:0/18:1(9Z)); CDP-DG(15:0/20:0); CDP-DG(15:0/20:1(11Z)); CDP-DG(15:0/20:1(13Z)); CDP-DG(15:1(11Z)/15:1(11Z)); CDP-DG(15:1(11Z)/15:1(9Z)); CDP-DG(15:1(11Z)/16:0); CDP-DG(15:1(11Z)/16:1(11Z)); CDP-DG(15:1(11Z)/16:1(9Z)); CDP-DG(15:1(11Z)/18:0); CDP-DG(15:1(11Z)/18:1(11Z)); CDP-DG(15:1(11Z)/18:1(9Z)); CDP-DG(15:1(11Z)/20:0); CDP-DG(15:1(11Z)/20:1(11Z)); CDP-DG(15:1(11Z)/20:1(13Z)); CDP-DG(15:1(9Z)/15:1(11Z)); CDP-DG(15:1(9Z)/15:1(9Z)); CDP-DG(15:1(9Z)/16:0); CDP-DG(15:1(9Z)/16:1(11Z)); CDP-DG(15:1(9Z)/16:1(9Z)); CDP-DG(15:1(9Z)/18:0); CDP-DG(15:1(9Z)/18:1(11Z)); CDP-DG(15:1(9Z)/18:1(9Z)); CDP-DG(15:1(9Z)/20:0); CDP-DG(15:1(9Z)/20:1(11Z)); CDP-DG(15:1(9Z)/20:1(13Z)); CDP-DG(16:0/16:0); CDP-DG(16:0/16:1(11Z)); CDP-DG(16:0/16:1(9Z)); CDP-DG(16:0/18:0); CDP-DG(16:0/18:1(11Z)); CDP-DG(16:0/18:1(9Z)); CDP-DG(16:0/20:0); CDP-DG(16:0/20:1(11Z)); CDP-DG(16:0/20:1(13Z)); CDP-DG(16:1(11Z)/16:1(11Z)); CDP-DG(16:1(11Z)/16:1(9Z)); CDP-DG(16:1(11Z)/18:0); CDP-DG(16:1(11Z)/18:1(11Z)); CDP-DG(16:1(11Z)/18:1(9Z)); CDP-DG(16:1(11Z)/20:0); CDP-DG(16:1(11Z)/20:1(11Z)); CDP-DG(16:1(11Z)/20:1(13Z)); CDP-DG(16:1(9Z)/16:1(11Z)); CDP-DG(16:1(9Z)/16:1(9Z)); CDP-DG(18:1(9Z)/18:1(9Z))

Gene Ontology
Function: phosphatidate cytidylyltransferase activity; cardiolipin biosynthetic process; CDP-diacylglycerol biosynthetic process; mitochondrial matrix; extrinsic component of mitochondrial inner membrane

Protein: Phosphatidate cytidylyltransferase, mitochondrial (TAM41, YGR046W, UniProt P53230); also called CDP-diacylglycerol synthase, Mitochondrial import protein MMP37, Mitochondrial matrix protein of 37 kDa, Mitochondrial translocator assembly and maintenance protein 41, CDP-DAG synthase